Text mining of the figure suggests these Homo sapiens genes: CDH18, CDH22, CDH6, CDH20, CDH1, CDH3, PRKAA2, JTB, CDH19, CCDC88A, CDH17, PRKAG2, PRKAB1, CDH2, CDH5, CDH16, CDH9, CDH24, PRKAA1, CDH8, CDH15, CDH4, PRKAG1, CDH13, CDH11, PRKAG3, CDH7, CDH12, PRKAB2, CDH10

Caption: Schematic showing the pertinent findings reported in by Aznar et al. []. Top (from left to right): In normal physiologic states, sheets of polarized epithelial cells maintain barrier integrity by assembling tight junctions TJs; stained here with the TJ-marker and integral membrane protein, Occludin in green. Exposure to energetic stress triggers the activation of AMPK, a sensor of cellular energy stores, which in turn phosphorylates GIV at Ser245. Phospho-GIV [stained red] localizes to the TJs [marked with occluding] and serves to stabilize TJs and resist stress-induced collapse. Bottom: Schematic summarizing how the AMPK-GIV signaling axis preserves TJ integrity via multiple interacting partners of the polarity scaffold, GIV, and how this stress-polarity pathway enhances barrier functions and inhibits neoplastic transformation.
Paper: The stress polarity pathway: AMPK ‘GIV’-es protection against metabolic insults. Pradipta Ghosh. Aging (Albany NY). 2017 Feb;9(2):303-314. PMC5361665, F2
Pathway figure: Stress polarity pathway: AMPK ‘GIV’-es protection against metabolic insults
